Pathway figure: Local (cellular) and systemic anti-viral response in Drosophila
Paper: Drosophila as a model for antiviral immunity. Jing-Huan Wang, et al. World J Biol Chem. 2010 May 26;1(5):151-159. PMC3083956, F2
Text mining of the figure suggests these Drosophila melanogaster genes: ww, Der-2, Ars2, r2d2

Caption: Local (cellular) and systemic anti-viral response in Drosophila. In local anti-viral response, the viral particle infects host cell via endocytosis or is taken up by host receptor yet to be identified. Upon infection, viral RNA is processed to dsRNA[], which evokes RNAi pathway response. The activation of the RNAi pathway, specifically small interfering RNA (siRNA) pathway, leads to the RNA-induced silencing complex (RISC)/siRNA-mediated degradation of viral RNA. It appears that the viral dsRNA can be taken up by un-infected neighboring cells to spread protective RNAi. The other systemic anti-viral mechanism is mediated by the JAK/STAT pathway. The infected cells produce signals that activate the JAK/STAT pathway by currently unknown mechanisms and lead to production of antiviral factors.
